cadeguomycin (cpd23718) in ModelSEED biochemistry

formula C12H13N4O7, charge -1, mass 326.0; SMILES Nc1nc2c(c(C(=O)[O-])cn2[C@@H]2O[C@H](CO)[C@@H](O)[C@H]2O)c(=O)[nH]1; InChIKey LVTNUSALLLYISD-KQYNXXCUSA-M

MetaCyc CPD-13055

Formed in:
- H2O [inside] + ATP [inside] + cadeguomycin [inside] => ADP [inside] + Phosphate [inside] + H+ [inside] + cadeguomycin [outside] (rxn18738, EC 3.6.3.44)